Pathway figure: PI3K/AKT/ PTEN pathway and ROS may be involved in several diseases besides cancer and aging
Paper: Link between PI3K/AKT/PTEN Pathway and NOX Proteinin Diseases. Atsuko Nakanishi, et al. Aging Dis. 2014 Jun;5(3):203-211. PMC4037312, F4

Caption: The PI3K/AKT/ PTEN pathway and ROS may be involved in several diseases besides cancer and aging.
